Reaction: GDP (MNXM1103285) + D-mannose (MNXM1364107) + H(+) (MNXM1) = GDP-alpha-D-mannose (MNXM1104188) + H2O (WATER)
Mass and charge balanced.

The same reaction in each source database:
- BiGG: GDP C10H12N5O11P2 + H+ + D-Mannose = GDP-D-mannose + H2O H2O
- Rhea: GDP-alpha-D-mannose + H2O = D-mannose + GDP + H(+)
- SABIO-RK: H2O + GDPmannose = GDP + D-Mannose
- ModelSEED: H2O + GDP-mannose = GDP + D-Mannose

Names: GDP-mannose mannosyl hydrolase; GDPMNH
EC numbers: 3.6.1
Source identifiers: BiGG GDPMNH, Rhea 28102, SABIO-RK 14406, ModelSEED rxn08599
MetaNetX MNXR172278
